Curated chemical-gene interactions, Comparative Toxicogenomics Database
Organism: Danio rerio

The compound results in increased expression of mRNA:
- apoda.1, cd36, cpt1aa, dgat1a, fasn, hmgcra, hmox1a, mttp, nfe2l2a, nr1h3, pnpla2, pparg, slc27a6, srebf1, stat3 (PMID 39988223)
- abcc2 (PMID 21266201)
- tshba (PMID 25703175)

The compound affects the expression of mRNA:
- crhb, dio1, dio2, slc5a5, tg, thraa, thrb, tshba, ttr, ugt1ab (PMID 36089061)

The compound results in decreased expression of mRNA:
- gfap, mbpa, shha, tg, ttr, tuba1b (PMID 25703175)
- mgst3b (PMID 39988223)

The compound results in decreased expression of protein:
- fasn (PMID 39988223)

The compound results in increased expression of protein:
- gpx4b (PMID 39988223)

The compound results in decreased activity of protein:
- maoa (PMID 18767136)

Interactions in context:
- [lead nitrate results in increased abundance of the compound] which results in increased expression of ABCB4 mRNA (PMID 31617658)
- [lead nitrate results in increased abundance of the compound] which results in increased expression of ABCC1 mRNA (PMID 31617658)
- ABCC2 protein results in increased secretion of the compound (PMID 21266201)
- [lead acetate results in increased abundance of the compound] which results in increased expression of B2M mRNA (PMID 40193478)
- [lead acetate results in increased abundance of the compound] which results in decreased expression of BDNF mRNA (PMID 40193478)
- [Arsenic co-treated with the compound] results in increased expression of CD36 mRNA (PMID 39988223)
- [Arsenic co-treated with the compound] results in decreased expression of CPT1A protein (PMID 39988223)
- [Arsenic co-treated with the compound] affects the expression of CPT1AA mRNA (PMID 39988223)
- [Sodium Fluoride co-treated with the compound] affects the expression of CRHB mRNA (PMID 36089061)
- [lead nitrate results in increased abundance of the compound] which results in increased expression of CYP1A mRNA (PMID 31617658)
- [Arsenic co-treated with the compound] affects the expression of DGAT1A mRNA (PMID 39988223)
- [Sodium Fluoride co-treated with the compound] affects the expression of DIO1 mRNA (PMID 36089061)
- [Sodium Fluoride co-treated with the compound] affects the expression of DIO2 mRNA (PMID 36089061)
- [Arsenic co-treated with the compound] results in decreased expression of FASN protein (PMID 39988223)
- [lead acetate results in increased abundance of the compound] which results in increased expression of FKBP5 mRNA (PMID 40193478)
- [lead acetate results in increased abundance of the compound] which results in decreased expression of FOSAB mRNA (PMID 40193478)
- [lead acetate results in increased abundance of the compound] which results in increased expression of GAD1B mRNA (PMID 40193478)
- titanium dioxide promotes the reaction [the compound results in decreased expression of GFAP mRNA] (PMID 25703175)
- [lead nitrate results in increased abundance of the compound] which results in increased expression of GSTP1 mRNA (PMID 31617658)
- [lead acetate results in increased abundance of the compound] which results in increased expression of GSTP1.1 mRNA (PMID 40193478)
- [Arsenic co-treated with the compound] results in decreased expression of HMGCRA mRNA (PMID 39988223)
- [Arsenic co-treated with the compound] results in increased expression of HMOX1A mRNA (PMID 39988223)
- [Arsenic co-treated with the compound] results in increased expression of LPLA mRNA (PMID 39988223)
- titanium dioxide promotes the reaction [the compound results in decreased expression of MBPA mRNA] (PMID 25703175)
- [Arsenic co-treated with the compound] results in increased expression of MGST2 mRNA (PMID 39988223)
- [Arsenic co-treated with the compound] results in increased expression of MGST3B mRNA (PMID 39988223)
- [lead nitrate results in increased abundance of the compound] which results in decreased expression of MIR122 mRNA (PMID 31617658)
- [Arsenic co-treated with the compound] results in increased expression of NFE2L2A mRNA (PMID 39988223)
- [lead nitrate results in increased abundance of the compound] which results in increased expression of NFE2L2A mRNA (PMID 31617658)
- [Arsenic co-treated with the compound] results in increased expression of NR1H3 mRNA (PMID 39988223)
- [lead nitrate results in increased abundance of the compound] which results in increased expression of NR1I2 mRNA (PMID 31617658)
- [lead acetate results in increased abundance of the compound] which results in decreased expression of NRXN2A mRNA (PMID 29195096)
- [Arsenic co-treated with the compound] results in increased expression of PNPLA2 mRNA (PMID 39988223)
- [Arsenic co-treated with the compound] results in increased expression of PPARG mRNA (PMID 39988223)
- [Sodium Fluoride co-treated with the compound] affects the expression of SLC5A5 mRNA (PMID 36089061)
- [lead acetate results in increased abundance of the compound] which results in increased expression of SLC6A2 mRNA (PMID 40193478)
- [Sodium Fluoride co-treated with the compound] affects the expression of TG mRNA (PMID 36089061)
- [titanium dioxide co-treated with the compound] results in increased expression of TG mRNA (PMID 25703175)
- [Sodium Fluoride co-treated with the compound] affects the expression of THRAA mRNA (PMID 36089061)
- [Sodium Fluoride co-treated with the compound] affects the expression of THRB mRNA (PMID 36089061)
- [Sodium Fluoride co-treated with the compound] affects the expression of TSHBA mRNA (PMID 36089061)
- titanium dioxide promotes the reaction [the compound results in increased expression of TSHBA mRNA] (PMID 25703175)
- [Sodium Fluoride co-treated with the compound] affects the expression of TTR mRNA (PMID 36089061)
- titanium dioxide promotes the reaction [the compound results in decreased expression of TTR mRNA] (PMID 25703175)
- titanium dioxide promotes the reaction [the compound results in decreased expression of TUBA1B mRNA] (PMID 25703175)
- [lead chloride results in increased abundance of the compound] which results in increased expression of TXN mRNA (PMID 31310794)
- [Sodium Fluoride co-treated with the compound] affects the expression of UGT1AB mRNA (PMID 36089061)

Effects on cell and tissue processes:
- [[lead acetate results in increased abundance of the compound] which results in decreased auditory behavior] which results in decreased motor behavior, in Embryo, Nonmammalian, Brain (PMID 40193478)
- [lead nitrate results in increased abundance of the compound] which results in decreased cellular metabolic process, in Fibroblasts, Cell Line (PMID 31617658)
- [lead acetate results in increased abundance of the compound] which results in decreased larval development, in Embryo, Nonmammalian (PMID 40193478)
- [Arsenic co-treated with the compound] results in increased lipid oxidation, in Liver (PMID 39988223)
- [[Arsenic co-treated with the compound] results in increased lipid oxidation] which results in increased abundance of Malondialdehyde, in Liver (PMID 39988223)
- the compound results in increased negative regulation of glutathione peroxidase activity, in Thyroid Gland (PMID 36089061)
- [Sodium Fluoride co-treated with the compound] results in increased negative regulation of glutathione peroxidase activity, in Thyroid Gland (PMID 36089061)
- [lead acetate results in increased abundance of the compound] which results in increased positive regulation of apoptotic process, in Embryo, Nonmammalian, Body Regions (PMID 29195096)
- NRXN2A inhibits the reaction [[lead acetate results in increased abundance of the compound] which results in increased positive regulation of apoptotic process], in Embryo, Nonmammalian, Body Regions (PMID 29195096)
- the compound results in increased positive regulation of catalase activity, in Thyroid Gland (PMID 36089061)
- the compound results in increased positive regulation of reactive oxygen species metabolic process, in Thyroid Gland (PMID 36089061)
- [Sodium Fluoride co-treated with the compound] results in increased positive regulation of reactive oxygen species metabolic process, in Thyroid Gland (PMID 36089061)
- the compound results in increased positive regulation of response to oxidative stress, in Thyroid Gland (PMID 36089061)
- [Sodium Fluoride co-treated with the compound] results in increased positive regulation of response to oxidative stress, in Thyroid Gland (PMID 36089061)
- the compound results in increased positive regulation of superoxide dismutase activity, in Thyroid Gland (PMID 36089061)
- [Sodium Fluoride co-treated with the compound] results in increased positive regulation of superoxide dismutase activity, in Thyroid Gland (PMID 36089061)
- [lead nitrate results in increased abundance of the compound] which results in increased reactive oxygen species biosynthetic process, in Fibroblasts, Cell Line (PMID 31617658)
- [[lead nitrate results in increased abundance of the compound] which results in increased reactive oxygen species biosynthetic process] which results in increased abundance of Reactive Oxygen Species, in Fibroblasts, Cell Line (PMID 31617658)
- [Arsenic co-treated with the compound] results in increased reactive oxygen species metabolic process, in Liver (PMID 39988223)
- [[Arsenic co-treated with the compound] results in increased reactive oxygen species metabolic process] which results in increased abundance of Reactive Oxygen Species, in Liver (PMID 39988223)
- [lead acetate results in increased abundance of the compound] which results in decreased response to toxic substance, in Embryo, Nonmammalian (PMID 40193478)
- [lead acetate results in increased abundance of the compound] which results in decreased swim bladder development, in Embryo, Nonmammalian (PMID 40193478)
- [lead acetate results in increased abundance of the compound] which results in decreased swimming behavior, in Embryo, Nonmammalian, Body Regions (PMID 29195096)
- NRXN2A inhibits the reaction [[lead acetate results in increased abundance of the compound] which results in decreased swimming behavior], in Embryo, Nonmammalian, Body Regions (PMID 29195096)
- the compound affects thyroid hormone generation, in Thyroid Gland (PMID 36089061)
- [Sodium Fluoride co-treated with the compound] affects thyroid hormone generation, in Thyroid Gland (PMID 36089061)
- [Arsenic co-treated with the compound] affects triglyceride metabolic process, in Liver (PMID 39988223)
- [[Arsenic co-treated with the compound] affects triglyceride metabolic process] which results in increased abundance of Triglycerides, in Liver (PMID 39988223)
- [lead acetate results in increased abundance of the compound] which results in decreased visual behavior, in Embryo, Nonmammalian, Brain (PMID 40193478)

Compound: Lead (MeSH D007854)
